Pathway: ubiquinone biosynthesis
Organism: Legionella pneumophila (strain Paris)

Class: Cofactor biosynthesis

Member: 3-demethoxyubiquinol 3-hydroxylase, gene coq7 (lpp0028), UniProt Q5X963, EC 1.14.99.60
  a 5-methoxy-2-methyl-3-(all-trans-polyprenyl)benzene-1,4-diol + AH2 + O2 = a 3-demethylubiquinol + A + H2O [RHEA:50908]
  Cofactors: Fe cation
  Location: Cell membrane; Peripheral membrane protein
  Evidence for the pathway: by sequence model
Member: 4-hydroxybenzoate octaprenyltransferase, gene ubiA (lpp1385), UniProt Q5X5D5, EC 2.5.1.39
  all-trans-octaprenyl diphosphate + 4-hydroxybenzoate = 4-hydroxy-3-(all-trans-octaprenyl)benzoate + diphosphate [RHEA:27782]
  Cofactors: Mg(2+)
  Location: Cell inner membrane; Multi-pass membrane protein
  Function: Catalyzes the prenylation of para-hydroxybenzoate (PHB) with an all-trans polyprenyl group. Mediates the second step in the final reaction sequence of ubiquinone-8 (UQ-8) biosynthesis, which is the condensation of the polyisoprenoid side chain with PHB, generating the first membrane-bound Q intermediate 3-octaprenyl-4-hydroxybenzoate.
  Evidence for the pathway: by sequence model
Member: 3-octaprenyl-4-hydroxybenzoate carboxy-lyase, gene ubiD (lpp3001), UniProt Q5X0U5, EC 4.1.1.98
  a 4-hydroxy-3-(all-trans-polyprenyl)benzoate + H(+) = a 2-(all-trans-polyprenyl)phenol + CO2 [RHEA:41680]
  Cofactors: prenylated FMN, Mn(2+)
  Location: Cell membrane; Peripheral membrane protein
  Evidence for the pathway: by sequence model
Member: Ubiquinone/menaquinone biosynthesis C-methyltransferase UbiE, gene ubiE (lpp2970), UniProt Q5X0X6, EC 2.1.1.163, 2.1.1.201
  a 2-demethylmenaquinol + S-adenosyl-L-methionine = a menaquinol + S-adenosyl-L-homocysteine + H(+) [RHEA:42640]
  a 2-methoxy-6-(all-trans-polyprenyl)benzene-1,4-diol + S-adenosyl-L-methionine = a 5-methoxy-2-methyl-3-(all-trans-polyprenyl)benzene-1,4-diol + S-adenosyl-L-homocysteine + H(+) [RHEA:28286]
  Evidence for the pathway: by sequence model
